# 21S rRNA pseudouridine2819 synthase
KEGG ortholog K15265
Symbol: PUS5
EC: 5.4.99.43

[Functional classification]
- KEGG Orthology (KO) > Brite Hierarchies > Protein families: genetic information processing > Ribosome biogenesis
- Enzymes > 5. Isomerases > 5.4  Intramolecular transferases > 5.4.99  Transferring other groups > 5.4.99.43  21S rRNA pseudouridine2819 synthase
- Ribosome biogenesis > Eukaryotic type > Other ribosome biogenesis factors

[Genes in model organisms]
- Saccharomyces cerevisiae (budding yeast): PUS5

[Cross-references]
- COG: COG0564
- GO: 0009982

[References]
- Ansmant I et al. Identification of the Saccharomyces cerevisiae RNA:pseudouridine synthase responsible for formation of psi(2819) in 21S mitochondrial ribosomal RNA. Nucleic Acids Res 28:1941-6 (2000) doi:10.1093/nar/28.9.1941
